Niclosamide Inhibits Aortic Valve Interstitial Cell Calcification by Interfering with the GSK-3B/Beta-Catenin Signaling Pathway
Niclosamide Inhibits Aortic Valve Interstitial Cell Calcification by Interfering with the GSK-3β/β-Catenin Signaling Pathway. Radhika Adhikari, et al. Biomol Ther (Seoul). 2023 Sep 1;31(5). PMC10468423, F5

Graphical scheme of niclosamide inhibiting PCM-induced aortic valve interstitial cell calcification by interfering GSK-3β/β-catenin signaling pathway

Automatic matches of the figure's words to Homo sapiens gene names (unchecked): WNT1, WNT2, WNT2B, WNT3, WNT3A, WNT4, WNT6, WNT7A, WNT7B, WNT8A, WNT8B, WNT9A, WNT9B, WNT10A, WNT10B, WNT11, WNT16, WNT5A, WNT5B, FZD1, FZD10, FZD2, FZD3, FZD4, FZD5, FZD6, FZD7, FZD8, FZD9, CYBB, AKT1, AKT2, AKT3, GSK3A, GSK3B, RUNX2, SPP1, ESR1, ERAL1, EPHB2, MAPK1, MAPK3
